glutathione degradation
GO-CAM causal activity model. Organism: Saccharomyces cerevisiae S288C.
Gene products: DUG1, ECM38

Activities:
1. glutathione gamma-glutamate hydrolase, enabled by ECM38 [automatically integrated combinatorial: GO_REF:0000123]
   glutathione + proteinogenic amino acid => L-gamma-glutamyl-L-amino acid(1-) + L-cysteinylglycine zwitterion [GO_REF:0000123]
   occurs in: cytosol [GO_REF:0000123]
   part of: glutathione catabolic process [GO_REF:0000123]
   provides input for step 2 (DUG1 metallodipeptidase activity) [automatically integrated combinatorial: GO_REF:0000123]
2. metallodipeptidase activity, enabled by DUG1 [direct assay: PMID 19346245]
   water + L-cysteinylglycine zwitterion => L-cysteine zwitterion + glycine zwitterion [GO_REF:0000123]
   occurs in: cytosol [GO_REF:0000123]
   part of: glutathione catabolic process [GO_REF:0000123]